Pathway figure: Metabolic Adaptation of Ralstonia solanacearum during Plant Infection: A Methionine Biosynthesis Case Study
Paper: Metabolic Adaptation of Ralstonia solanacearum during Plant Infection: A Methionine Biosynthesis Case Study. Laure Plener, et al. PLoS One. 2012;7(5):e36877. PMC3353975, F7
Text mining of the figure suggests these Homo sapiens genes: MTCO2P12, HHEX, PRLH, NDUFB3, TNFAIP1

Caption: Arrows symbolize positive regulation and broken lines negative regulation. The dashed arrow indicates that control of HrpG on metH is only partial.
